BauB (bauB, PA0131)

Organism: Pseudomonas aeruginosa PAO1
Location: Unknown
General function: beta-alanine biosynthetic process

Gene Ontology
Process: beta-alanine biosynthetic process